Pathway figure: Frequent genetic abnormalities of the PI3K/AKT pathway in primary ovarian cancer predict patient outcome
Paper: Frequent genetic abnormalities of the PI3K/AKT pathway in primary ovarian cancer predict patient outcome. Jia Huang, et al. Genes Chromosomes Cancer. ;50(8):606-618. PMC3110626, F1
Candidate Homo sapiens genes, from OCR of the figure and alias matching: PIK3CA, PIK3R1, PIK3CB, PIK3R2, PTEN, PIK3CG, PIK3R3, PIK3R4, PIK3CD, AKT1, MTOR, AKT2, PDK1, AKT3, BAD, TERT, MDM2, CCND1, RBL2

Caption: aCGH data for the ninty-three ovarian tumors were analyzed by GenMAPP software. Genes are labeled by color according to the frequency of copy number aberration. Dark green represents copy number gains in at least 20% of tumors; light green represents copy number gains in 15–20% of tumors; dark red represents copy number losses in at least 20% of tumors; light red represents copy number losses in 15–20 % of tumors; white represents genes with copy number changes in less than 15% of tumors. The number next to each gene indicates the exact frequency of copy number aberrations of the gene.
